Control of B-1a cell development by instructive BCR signaling
Control of B-1a cell development by instructive BCR signaling. Taras Kreslavsky, et al. Curr Opin Immunol. ;51:24-31. PMC5943138, F2

In the classical pathway of B cell development, pro-B cells experience strong IL-7R signaling, which activates the JAK/STAT pathway leading to active, phosphorylated (p) STAT5. Igk recombination is suppressed by pSTAT5 in IL-7R+ pro-B cells, which undergo VH-DJH recombination at the Igh locus, and is induced only after the pre-BCR transition in small IL-7R− pre-B cells containing low pSTAT5 levels. In contrast, IL-7R/pSTAT5 signaling is low already in fetal and neonatal pro-B cells, leading to efficient Igk rearrangements concomitant with Igh recombination, which directly generates mature BCRs. If an autoreactive BCR is generated, it is stimulated by self-antigen (red dots), which results in proliferative cell expansion and commitment to the B-1a cell lineage by bypassing the pre-BCR stage. The model of the alternative developmental pathway is based on recently published data [].

Automatic matches of the figure's words to Homo sapiens gene names (unchecked): PREB, IGH, IGK
